Pathway figure: Scheme of cross-talk interactions between TIM-3, Gal-9 and TLR4 signaling networks
Paper: T CELL IMMUNOGLOBULIN MUCIN-3 DICTATES SEVERITY OF LIVER ISCHEMIA/ REPERFUSION INJURY IN MICE IN TLR4-DEPENDENT MANNER. Yoichiro Uchida, et al. Gastroenterology. ;139(6):2195-2206. PMC2970711, F7
Text mining of the figure suggests these Homo sapiens genes: TLR4, IL1B, CXCL12, CXCL1

Caption: Scheme of cross-talk interactions between TIM-3, Gal-9 and TLR4 signaling networks. IR-triggered liver damage leads to the activation of macrophages and Th1 cells, which express Gal-9 and TIM-3, respectively. TIM-3-Gal-9 signaling negatively regulates Th1 cells by suppressing TLR4-NF-κB pathway via IFN-γ, which in turn stimulates Gal-9 and prevents macrophage activation. Diminished elaboration of pro-inflammatory cytokine and chemokine programs mitigates the hepatocellular damage and ultimately facilitates liver homeostasis.
